Activity of the RQC complex via ubiquitination and degradation of incompletely synthesized nascent proteins (by NEMF and LTN1) following ribosome dissociation (Human)
Organism: Homo sapiens
Type: Gene Ontology causal activity model

Steps, upstream to downstream:
1. ribonucleoside triphosphate phosphatase activity, enabled by ABCE1 [PMID 20122402]
   occurs in: cytosolic ribosome [PMID 21448132]
   part of: ribosome disassembly (part of rescue of stalled cytosolic ribosome) [PMID 21448132]
   directly positively regulates (+) step 3 (NEMF ribosomal large subunit binding) [PMID 20122402]
2. ATP hydrolysis activity, enabled by ASCC3 [PMID 36302773]
   occurs in: cytosolic ribosome [PMID 36302773]
   part of: ribosome disassembly (part of rescue of stalled cytosolic ribosome) [PMID 36302773]
   directly positively regulates (+) step 3 (NEMF ribosomal large subunit binding) [PMID 36302773]
3. ribosomal large subunit binding, enabled by NEMF [PMID 25578875]
   occurs in: cytosolic ribosome [PMID 25578875]
   part of: rescue of stalled cytosolic ribosome [PMID 25578875]
   directly positively regulates (+) step 4 (NEMF alpha-aminoacyl-tRNA binding) [PMID 25578875]
4. alpha-aminoacyl-tRNA binding, enabled by NEMF [PMID 33909987]
   input: Ala-tRNA(Ala) [PMID 33909987]
   occurs in: cytosolic ribosome [PMID 33909987]
   part of: CAT tailing [PMID 33909987]
   provides input for step 5 (LTN1 ubiquitin protein ligase activity) [PMID 33909987]
5. ubiquitin protein ligase activity, enabled by LTN1 [PMID 25578875]
   occurs in: cytosolic ribosome [PMID 25578875]
   part of: ribosome-associated ubiquitin-dependent protein catabolic process (part of rescue of stalled cytosolic ribosome) [PMID 25578875]

Gene products: ABCE1, ASCC3, LTN1, NEMF